tRNA queuine
KEGG compound C01978
Also called: Queuine in tRNA

## Properties
- Formula: C17H24N5O10P(C5H8O6PR)n(C5H8O6PR)n

## Reactions
- tRNA guanine + Queuine <=> tRNA queuine + Guanine (R03789, EC 2.4.2.64)
- tRNA queuine + Acceptor + H2O <=> Epoxyqueuosine in tRNA + Reduced acceptor (R12500, EC 1.17.99.6)

## Comment
- Generic compound in reaction hierarchy

## Cross-references
- PubChem: 5078
